iML1515: Glycerophospholipid Metabolism (part 2 of 2)
Organism: Escherichia coli str. K-12 substr. MG1655
246 reactions and 24 genes.

- 2-Acyl-sn-glycero-3-phosphoglycerol (n-C18:0) + H2O → Glycerophosphoglycerol + H+ + Octadecanoate (n-C18:0) in the cytosol. Lysophospholipase L2 (2-acylglycerophosphoglycerol, n-C18:0), encoded by pldB [b3825].
- 2-Acyl-sn-glycero-3-phosphoglycerol (n-C14:1) + H2O → Glycerophosphoglycerol + H+ + Tetradecenoate (n-C14:1) in the cytosol. Lysophospholipase L2 (2-acylglycerophosphoglycerol, n-C14:1), encoded by pldB [b3825].
- H2O + Phosphatidylethanolamine (didodecanoyl, n-C12:0) → 2-Acyl-sn-glycero-3-phosphoethanolamine (n-C12:0) + Dodecanoate (n-C12:0) + H+ in the periplasm. Phospholipase A1 (phosphatidylethanolamine, n-C12:0) (periplasm), encoded by pldA [b3821].
- H2O + Phosphatidylethanolamine (dioctadec-11-enoyl, n-C18:1) → 2-Acyl-sn-glycero-3-phosphoethanolamine (n-C18:1) + H+ + Octadecenoate (n-C18:1) in the periplasm. Phospholipase A1 (phosphatidylethanolamine, n-C18:1) (periplasm), encoded by pldA [b3821].
- H2O + Phosphatidylglycerophosphate (ditetradecanoyl, n-C14:0) → Phosphatidylglycerol (ditetradecanoyl, n-C14:0) + Phosphate in the periplasm. Phosphatidylglycerol phosphate phosphatase (periplasm, n-C14:0), encoded by pgpA [b0418] or pgpB [b1278].
- H2O + Phosphatidylglycerol (ditetradecanoyl, n-C14:0) → 2-Acyl-sn-glycero-3-phosphoglycerol (n-C14:0) + H+ + Tetradecanoate (n-C14:0) in the periplasm. Phospholipase A1 (phosphatidylglycerol, n-C14:0) (periplasm), encoded by pldA [b3821].
- H2O + Phosphatidylglycerol (ditetradecanoyl, n-C14:0) → 1-Acyl-sn-glycero-3-phosphoglycerol (n-C14:0) + H+ + Tetradecanoate (n-C14:0) in the periplasm. Phospholipase A2 (phosphatidylglycerol, n-C14:0) (periplasm), encoded by pldA [b3821].
- 1-Acyl-sn-glycero-3-phosphoglycerol (n-C14:0) + H2O → Glycerophosphoglycerol + H+ + Tetradecanoate (n-C14:0) in the periplasm. Lysophospholipase L1 (2-acylglycerophosphoglycerol, n-C14:0) (periplasm), encoded by tesA [b0494].
- Glycerophosphoglycerol + H2O → Glycerol 3-phosphate + Glycerol + H+ in the periplasm. Glycerophosphodiester phosphodiesterase (Glycerophosphoglycerol) (EC 3.1.4.46), encoded by glpQ [b2239].
- 2 Phosphatidylglycerol (dioctadecanoyl, n-C18:0) ⇌ Cardiolipin (tetraoctadecanoyl, n-C18:0) + Glycerol in the periplasm. Cardiolipin synthase (periplasmic, n-C18:0), encoded by clsA [b1249] or clsB [b0789].
- Cardiolipin (tetraoctadecanoyl, n-C18:0) + H2O → H+ + 1,2-dioctadecanoyl-sn-glycerol 3-phosphate + Phosphatidylglycerol (dioctadecanoyl, n-C18:0) in the periplasm. Cardiolipin hydrolase (periplasm, n-C18:0), no gene assigned.
- H2O + 1,2-dioctadecanoyl-sn-glycerol 3-phosphate → 1,2-Diacyl-sn-glycerol (dioctadecanoyl, n-C18:0) + Phosphate in the periplasm. Phosphatidate phosphatase (periplasmic, n-C18:0), encoded by pgpB [b1278].
- H2O + 1,2-dioctadecanoyl-sn-glycerol 3-phosphate → 1-octadecanoyl-sn-glycerol 3-phosphate + H+ + Octadecanoate (n-C18:0) in the periplasm. Phospholipase A2 (phosphatidate, n-C18:0) (periplasm) (EC 3.1.1.4), encoded by pldA [b3821].
- 1-octadecanoyl-sn-glycerol 3-phosphate + H2O → Glycerol 3-phosphate + H+ + Octadecanoate (n-C18:0) in the periplasm. Lysophospholipase L1 (2-acylglycerophosphotidate, n-C18:0) (periplasm) (EC 3.1.1.5), encoded by tesA [b0494].
- H2O + 1,2-dioctadecanoyl-sn-glycerol 3-phosphate → 2-octadecanoyl-sn-glycerol 3-phosphate + Octadecanoate (n-C18:0) in the periplasm. Phospholipase A1 (phosphatidate, n-C18:0) (periplasm) (EC 3.1.1.32), encoded by pldA [b3821].
- H2O + Phosphatidylglycerol (dioctadecanoyl, n-C18:0) → 2-Acyl-sn-glycero-3-phosphoglycerol (n-C18:0) + H+ + Octadecanoate (n-C18:0) in the periplasm. Phospholipase A1 (phosphatidylglycerol, n-C18:0) (periplasm), encoded by pldA [b3821].
- H2O + Phosphatidylglycerol (dioctadecanoyl, n-C18:0) → 1-Acyl-sn-glycero-3-phosphoglycerol (n-C18:0) + H+ + Octadecanoate (n-C18:0) in the periplasm. Phospholipase A2 (phosphatidylglycerol, n-C18:0) (periplasm), encoded by pldA [b3821].
- 1-Acyl-sn-glycero-3-phosphoglycerol (n-C18:0) + H2O → Glycerophosphoglycerol + H+ + Octadecanoate (n-C18:0) in the periplasm. Lysophospholipase L1 (2-acylglycerophosphoglycerol, n-C18:0) (periplasm), encoded by tesA [b0494].
- 2 Phosphatidylglycerol (dioctadec-11-enoyl, n-C18:1) ⇌ Cardiolipin (tetraoctadec-11-enoyl, n-C18:1) + Glycerol in the periplasm. Cardiolipin synthase (periplasmic, n-C18:1), encoded by clsA [b1249] or clsB [b0789].
- Cardiolipin (tetraoctadec-11-enoyl, n-C18:1) + H2O → H+ + 1,2-dioctadec-11-enoyl-sn-glycerol 3-phosphate + Phosphatidylglycerol (dioctadec-11-enoyl, n-C18:1) in the periplasm. Cardiolipin hydrolase (periplasm, n-C18:1), no gene assigned.
- H2O + 1,2-dioctadec-11-enoyl-sn-glycerol 3-phosphate → 2-octadec-11-enoyl-sn-glycerol 3-phosphate + Octadecenoate (n-C18:1) in the periplasm. Phospholipase A1 (phosphatidate, n-C18:1) (periplasm), encoded by pldA [b3821].
- H2O + 1,2-dioctadec-11-enoyl-sn-glycerol 3-phosphate → 1-octadec-11-enoyl-sn-glycerol 3-phosphate + H+ + Octadecenoate (n-C18:1) in the periplasm. Phospholipase A2 (phosphatidate, n-C18:1) (periplasm), encoded by pldA [b3821].
- 1-octadec-11-enoyl-sn-glycerol 3-phosphate + H2O → Glycerol 3-phosphate + H+ + Octadecenoate (n-C18:1) in the periplasm. Lysophospholipase L1 (2-acylglycerophosphotidate, n-C18:1) (periplasm), encoded by tesA [b0494].
- H2O + 1,2-dioctadec-11-enoyl-sn-glycerol 3-phosphate → 1,2-Diacyl-sn-glycerol (dioctadec-11-enoyl, n-C18:1) + Phosphate in the periplasm. Phosphatidate phosphatase (periplasmic, n-C18:1), encoded by pgpB [b1278].
- H2O + Phosphatidylglycerol (dioctadec-11-enoyl, n-C18:1) → 2-Acyl-sn-glycero-3-phosphoglycerol (n-C18:1) + H+ + Octadecenoate (n-C18:1) in the periplasm. Phospholipase A1 (phosphatidylglycerol, n-C18:1) (periplasm), encoded by pldA [b3821].
- H2O + Phosphatidylglycerol (dioctadec-11-enoyl, n-C18:1) → 1-Acyl-sn-glycero-3-phosphoglycerol (n-C18:1) + H+ + Octadecenoate (n-C18:1) in the periplasm. Phospholipase A2 (phosphatidylglycerol, n-C18:1) (periplasm), encoded by pldA [b3821].
- 1-Acyl-sn-glycero-3-phosphoglycerol (n-C18:1) + H2O → Glycerophosphoglycerol + H+ + Octadecenoate (n-C18:1) in the periplasm. Lysophospholipase L1 (2-acylglycerophosphoglycerol, n-C18:1) (periplasm), encoded by tesA [b0494].
- 2 Phosphatidylglycerol (didodecanoyl, n-C12:0) ⇌ Cardiolipin (tetradodecanoyl, n-C12:0) + Glycerol in the periplasm. Cardiolipin synthase (periplasmic, n-C12:0), encoded by clsB [b0789] or clsA [b1249].
- Cardiolipin (tetradodecanoyl, n-C12:0) + H2O → H+ + 1,2-didodecanoyl-sn-glycerol 3-phosphate + Phosphatidylglycerol (didodecanoyl, n-C12:0) in the periplasm. Cardiolipin hydrolase (periplasm, n-C12:0), no gene assigned.
- H2O + 1,2-didodecanoyl-sn-glycerol 3-phosphate → 1,2-Diacyl-sn-glycerol (didodecanoyl, n-C12:0) + Phosphate in the periplasm. Phosphatidate phosphatase (periplasmic, n-C12:0), encoded by pgpB [b1278].
- H2O + 1,2-didodecanoyl-sn-glycerol 3-phosphate → 1-dodecanoyl-sn-glycerol 3-phosphate + Dodecanoate (n-C12:0) + H+ in the periplasm. Phospholipase A2 (phosphatidate, n-C12:0) (periplasm) (EC 3.1.1.4), encoded by pldA [b3821].
- 1-dodecanoyl-sn-glycerol 3-phosphate + H2O → Dodecanoate (n-C12:0) + Glycerol 3-phosphate + H+ in the periplasm. Lysophospholipase L1 (2-acylglycerophosphotidate, n-C12:0) (periplasm) (EC 3.1.1.5), encoded by tesA [b0494].
- H2O + 1,2-didodecanoyl-sn-glycerol 3-phosphate → 2-dodecanoyl-sn-glycerol 3-phosphate + Dodecanoate (n-C12:0) in the periplasm. Phospholipase A1 (phosphatidate, n-C12:0) (periplasm) (EC 3.1.1.32), encoded by pldA [b3821].
- H2O + Phosphatidylglycerol (didodecanoyl, n-C12:0) → 2-Acyl-sn-glycero-3-phosphoglycerol (n-C12:0) + Dodecanoate (n-C12:0) + H+ in the periplasm. Phospholipase A1 (phosphatidylglycerol, n-C12:0) (periplasm), encoded by pldA [b3821].
- H2O + Phosphatidylglycerol (didodecanoyl, n-C12:0) → 1-Acyl-sn-glycero-3-phosphoglycerol (n-C12:0) + Dodecanoate (n-C12:0) + H+ in the periplasm. Phospholipase A2 (phosphatidylglycerol, n-C12:0) (periplasm), encoded by pldA [b3821].
- 1-Acyl-sn-glycero-3-phosphoglycerol (n-C12:0) + H2O → Dodecanoate (n-C12:0) + Glycerophosphoglycerol + H+ in the periplasm. Lysophospholipase L1 (2-acylglycerophosphoglycerol, n-C12:0) (periplasm), encoded by tesA [b0494].
- 2 Phosphatidylglycerol (dihexadecanoyl, n-C16:0) ⇌ Cardiolipin (tetrahexadecanoyl, n-C16:0) + Glycerol in the periplasm. Cardiolipin synthase (periplasmic, n-C16:0), encoded by clsB [b0789] or clsA [b1249].
- Cardiolipin (tetrahexadecanoyl, n-C16:0) + H2O → H+ + 1,2-dihexadecanoyl-sn-glycerol 3-phosphate + Phosphatidylglycerol (dihexadecanoyl, n-C16:0) in the periplasm. Cardiolipin hydrolase (periplasm, n-C16:0), no gene assigned.
- H2O + 1,2-dihexadecanoyl-sn-glycerol 3-phosphate → 1,2-Diacyl-sn-glycerol (dihexadecanoyl, n-C16:0) + Phosphate in the periplasm. Phosphatidate phosphatase (periplasmic, n-C16:0) (EC 3.1.3.4), encoded by pgpB [b1278].
- H2O + 1,2-dihexadecanoyl-sn-glycerol 3-phosphate → 1-hexadecanoyl-sn-glycerol 3-phosphate + H+ + Hexadecanoate (n-C16:0) in the periplasm. Phospholipase A2 (phosphatidate, n-C16:0) (periplasm) (EC 3.1.1.4), encoded by pldA [b3821].
- 1-hexadecanoyl-sn-glycerol 3-phosphate + H2O → Glycerol 3-phosphate + H+ + Hexadecanoate (n-C16:0) in the periplasm. Lysophospholipase L1 (2-acylglycerophosphotidate, n-C16:0) (periplasm) (EC 3.1.1.5), encoded by tesA [b0494].
- H2O + 1,2-dihexadecanoyl-sn-glycerol 3-phosphate → 2-hexadecanoyl-sn-glycerol 3-phosphate + Hexadecanoate (n-C16:0) in the periplasm. Phospholipase A1 (phosphatidate, n-C16:0) (periplasm) (EC 3.1.1.32), encoded by pldA [b3821].
- H2O + Phosphatidylglycerol (dihexadecanoyl, n-C16:0) → 1-Acyl-sn-glycero-3-phosphoglycerol (n-C16:0) + H+ + Hexadecanoate (n-C16:0) in the periplasm. Phospholipase A2 (phosphatidylglycerol, n-C16:0) (periplasm), encoded by pldA [b3821].
- 1-Acyl-sn-glycero-3-phosphoglycerol (n-C16:0) + H2O → Glycerophosphoglycerol + H+ + Hexadecanoate (n-C16:0) in the periplasm. Lysophospholipase L1 (2-acylglycerophosphoglycerol, n-C16:0) (periplasm), encoded by tesA [b0494].
- H2O + Phosphatidylglycerol (dihexadecanoyl, n-C16:0) → 2-Acyl-sn-glycero-3-phosphoglycerol (n-C16:0) + H+ + Hexadecanoate (n-C16:0) in the periplasm. Phospholipase A1 (phosphatidylglycerol, n-C16:0) (periplasm), encoded by pldA [b3821].
- 2 Phosphatidylglycerol (dihexadec-9-enoyl, n-C16:1) ⇌ Cardiolipin (tetrahexadec-9-enoyl, n-C16:1) + Glycerol in the periplasm. Cardiolipin synthase (periplasmic, n-C16:1), encoded by clsA [b1249] or clsB [b0789].
- Cardiolipin (tetrahexadec-9-enoyl, n-C16:1) + H2O → H+ + 1,2-dihexadec-9-enoyl-sn-glycerol 3-phosphate + Phosphatidylglycerol (dihexadec-9-enoyl, n-C16:1) in the periplasm. Cardiolipin hydrolase (periplasm, n-C16:1), no gene assigned.
- H2O + 1,2-dihexadec-9-enoyl-sn-glycerol 3-phosphate → 1,2-Diacyl-sn-glycerol (dihexadec-9-enoyl, n-C16:1) + Phosphate in the periplasm. Phosphatidate phosphatase (periplasmic, n-C16:1), encoded by pgpB [b1278].
- H2O + 1,2-dihexadec-9-enoyl-sn-glycerol 3-phosphate → 1-hexadec-9-enoyl-sn-glycerol 3-phosphate + H+ + Hexadecenoate (n-C16:1) in the periplasm. Phospholipase A2 (phosphatidate, n-C16:1) (periplasm), encoded by pldA [b3821].
- 1-hexadec-9-enoyl-sn-glycerol 3-phosphate + H2O → Glycerol 3-phosphate + H+ + Hexadecenoate (n-C16:1) in the periplasm. Lysophospholipase L1 (2-acylglycerophosphotidate, n-C16:1) (periplasm), encoded by tesA [b0494].
- H2O + 1,2-dihexadec-9-enoyl-sn-glycerol 3-phosphate → 2-hexadec-9-enoyl-sn-glycerol 3-phosphate + Hexadecenoate (n-C16:1) in the periplasm. Phospholipase A1 (phosphatidate, n-C16:1) (periplasm), encoded by pldA [b3821].
- H2O + Phosphatidylglycerol (dihexadec-9-enoyl, n-C16:1) → 2-Acyl-sn-glycero-3-phosphoglycerol (n-C16:1) + H+ + Hexadecenoate (n-C16:1) in the periplasm. Phospholipase A1 (phosphatidylglycerol, n-C16:1) (periplasm), encoded by pldA [b3821].
- H2O + Phosphatidylglycerol (dihexadec-9-enoyl, n-C16:1) → 1-Acyl-sn-glycero-3-phosphoglycerol (n-C16:1) + H+ + Hexadecenoate (n-C16:1) in the periplasm. Phospholipase A2 (phosphatidylglycerol, n-C16:1) (periplasm), encoded by pldA [b3821].
- 1-Acyl-sn-glycero-3-phosphoglycerol (n-C16:1) + H2O → Glycerophosphoglycerol + H+ + Hexadecenoate (n-C16:1) in the periplasm. Lysophospholipase L1 (2-acylglycerophosphoglycerol, n-C16:1) (periplasm), encoded by tesA [b0494].
- 2 Phosphatidylglycerol (ditetradecanoyl, n-C14:0) ⇌ Cardiolipin (tetratetradecanoyl, n-C14:0) + Glycerol in the periplasm. Cardiolipin synthase (periplasmic, n-C14:0), encoded by clsA [b1249] or clsB [b0789].
- Cardiolipin (tetratetradecanoyl, n-C14:0) + H2O → H+ + 1,2-ditetradecanoyl-sn-glycerol 3-phosphate + Phosphatidylglycerol (ditetradecanoyl, n-C14:0) in the periplasm. Cardiolipin hydrolase (periplasm, n-C14:0), no gene assigned.
- H2O + 1,2-ditetradecanoyl-sn-glycerol 3-phosphate → 1,2-Diacyl-sn-glycerol (ditetradecanoyl, n-C14:0) + Phosphate in the periplasm. Phosphatidate phosphatase (periplasmic, n-C14:0), encoded by pgpB [b1278].
- H2O + 1,2-ditetradecanoyl-sn-glycerol 3-phosphate → 1-tetradecanoyl-sn-glycerol 3-phosphate + H+ + Tetradecanoate (n-C14:0) in the periplasm. Phospholipase A2 (phosphatidate, n-C14:0) (periplasm) (EC 3.1.1.4), encoded by pldA [b3821].
- 1-tetradecanoyl-sn-glycerol 3-phosphate + H2O → Glycerol 3-phosphate + H+ + Tetradecanoate (n-C14:0) in the periplasm. Lysophospholipase L1 (2-acylglycerophosphotidate, n-C14:0) (periplasm) (EC 3.1.1.5), encoded by tesA [b0494].
- H2O + 1,2-ditetradecanoyl-sn-glycerol 3-phosphate → 2-tetradecanoyl-sn-glycerol 3-phosphate + Tetradecanoate (n-C14:0) in the periplasm. Phospholipase A1 (phosphatidate, n-C14:0) (periplasm) (EC 3.1.1.32), encoded by pldA [b3821].
- 2 Phosphatidylglycerol (ditetradec-7-enoyl, n-C14:1) ⇌ Cardiolipin (tetratetradec-7-enoyl, n-C14:1) + Glycerol in the periplasm. Cardiolipin synthase (periplasmic, n-C14:1), encoded by clsA [b1249] or clsB [b0789].
- Cardiolipin (tetratetradec-7-enoyl, n-C14:1) + H2O → H+ + 1,2-ditetradec-7-enoyl-sn-glycerol 3-phosphate + Phosphatidylglycerol (ditetradec-7-enoyl, n-C14:1) in the periplasm. Cardiolipin hydrolase (periplasm, n-C14:1), no gene assigned.
- H2O + 1,2-ditetradec-7-enoyl-sn-glycerol 3-phosphate → 1,2-Diacyl-sn-glycerol (ditetradec-7-enoyl, n-C14:1) + Phosphate in the periplasm. Phosphatidate phosphatase (periplasmic, n-C14:1), encoded by pgpB [b1278].
- H2O + 1,2-ditetradec-7-enoyl-sn-glycerol 3-phosphate → 1-tetradec-7-enoyl-sn-glycerol 3-phosphate + H+ + Tetradecenoate (n-C14:1) in the periplasm. Phospholipase A2 (phosphatidate, n-C14:1) (periplasm) (EC 3.1.1.4), encoded by pldA [b3821].
- 1-tetradec-7-enoyl-sn-glycerol 3-phosphate + H2O → Glycerol 3-phosphate + H+ + Tetradecenoate (n-C14:1) in the periplasm. Lysophospholipase L1 (2-acylglycerophosphotidate, n-C14:1) (periplasm) (EC 3.1.1.5), encoded by tesA [b0494].
- H2O + 1,2-ditetradec-7-enoyl-sn-glycerol 3-phosphate → 2-tetradec-7-enoyl-sn-glycerol 3-phosphate + Tetradecenoate (n-C14:1) in the periplasm. Phospholipase A1 (phosphatidate, n-C14:1) (periplasm) (EC 3.1.1.32), encoded by pldA [b3821].
- H2O + Phosphatidylglycerol (ditetradec-7-enoyl, n-C14:1) → 2-Acyl-sn-glycero-3-phosphoglycerol (n-C14:1) + H+ + Tetradecenoate (n-C14:1) in the periplasm. Phospholipase A1 (phosphatidylglycerol, n-C14:1) (periplasm), encoded by pldA [b3821].
- H2O + Phosphatidylglycerol (ditetradec-7-enoyl, n-C14:1) → 1-Acyl-sn-glycero-3-phosphoglycerol (n-C14:1) + H+ + Tetradecenoate (n-C14:1) in the periplasm. Phospholipase A2 (phosphatidylglycerol, n-C14:1) (periplasm), encoded by pldA [b3821].
- 1-Acyl-sn-glycero-3-phosphoglycerol (n-C14:1) + H2O → Glycerophosphoglycerol + H+ + Tetradecenoate (n-C14:1) in the periplasm. Lysophospholipase L1 (2-acylglycerophosphoglycerol, n-C14:1) (periplasm), encoded by tesA [b0494].
- H2O + Phosphatidylglycerophosphate (ditetradec-7-enoyl, n-C14:1) → Phosphatidylglycerol (ditetradec-7-enoyl, n-C14:1) + Phosphate in the periplasm. Phosphatidylglycerol phosphate phosphatase (periplasm, n-C14:1), encoded by pgpA [b0418] or pgpB [b1278].
- H2O + Phosphatidylglycerophosphate (dihexadecanoyl, n-C16:0) → Phosphatidylglycerol (dihexadecanoyl, n-C16:0) + Phosphate in the periplasm. Phosphatidylglycerol phosphate phosphatase (periplasm, n-C16:0) (EC 3.1.3.27), encoded by pgpA [b0418] or pgpB [b1278].
- H2O + Phosphatidylglycerophosphate (dioctadecanoyl, n-C18:0) → Phosphatidylglycerol (dioctadecanoyl, n-C18:0) + Phosphate in the periplasm. Phosphatidylglycerol phosphate phosphatase (periplasm, n-C18:0) (EC 3.1.3.27), encoded by pgpA [b0418] or pgpB [b1278].
- H2O + Phosphatidylethanolamine (dioctadecanoyl, n-C18:0) → 2-Acyl-sn-glycero-3-phosphoethanolamine (n-C18:0) + H+ + Octadecanoate (n-C18:0) in the periplasm. Phospholipase A1 (phosphatidylethanolamine, n-C18:0) (periplasm) (EC 3.1.1.32), encoded by pldA [b3821].
- 2-tetradec-7-enoyl-sn-glycerol 3-phosphate + H2O → Glycerol 3-phosphate + 2 H+ + Tetradecenoate (n-C14:1) in the cytosol. Lysophospholipase L2 (2-acylglycerophosphotidate, n-C14:1) (EC 3.1.1.5), encoded by pldB [b3825].
- Glycerophosphoserine + H2O → Glycerol 3-phosphate + H+ + L-Serine in the cytosol. Glycerophosphodiester phosphodiesterase (Glycerophosphoserine) (EC 3.1.4.46), encoded by ugpQ [b3449].
- Acetol cytosol + H+ + Nicotinamide adenine dinucleotide - reduced → (R)-Propane-1,2-diol + Nicotinamide adenine dinucleotide in the cytosol. Aldose reductase (acetol), encoded by gldA [b3945].
- H2O + Phosphatidylethanolamine (ditetradec-7-enoyl, n-C14:1) → 1-Acyl-sn-glycero-3-phosphoethanolamine (n-C14:1) + H+ + Tetradecenoate (n-C14:1) in the periplasm. Phospholipase A2 (phosphatidylethanolamine, n-C14:1) (periplasm), encoded by pldA [b3821].
- 1-Acyl-sn-glycero-3-phosphoethanolamine (n-C14:1) + H2O → Sn-Glycero-3-phosphoethanolamine + H+ + Tetradecenoate (n-C14:1) in the periplasm. Lysophospholipase L1 (2-acylglycerophosphoethanolamine, n-C14:1) (periplasm), encoded by tesA [b0494].
- Sn-Glycero-3-phosphoethanolamine + H2O → Ethanolamine + Glycerol 3-phosphate + H+ in the periplasm. Glycerophosphodiester phosphodiesterase (Glycerophosphoethanolamine) (EC 3.1.4.46, 3.1.4.2), encoded by glpQ [b2239].
- H2O + Phosphatidylethanolamine (dioctadec-11-enoyl, n-C18:1) → 1-Acyl-sn-glycero-3-phosphoethanolamine (n-C18:1) + H+ + Octadecenoate (n-C18:1) in the periplasm. Phospholipase A2 (phosphatidylethanolamine, n-C18:1) (periplasm), encoded by pldA [b3821].
- 1-Acyl-sn-glycero-3-phosphoethanolamine (n-C18:1) + H2O → Sn-Glycero-3-phosphoethanolamine + H+ + Octadecenoate (n-C18:1) in the periplasm. Lysophospholipase L1 (2-acylglycerophosphoethanolamine, n-C18:1) (periplasm), encoded by tesA [b0494].
- H2O + Phosphatidylethanolamine (ditetradecanoyl, n-C14:0) → 1-Acyl-sn-glycero-3-phosphoethanolamine (n-C14:0) + H+ + Tetradecanoate (n-C14:0) in the periplasm. Phospholipase A2 (phosphatidylethanolamine, n-C14:0) (periplasm), encoded by pldA [b3821].
- 1-Acyl-sn-glycero-3-phosphoethanolamine (n-C14:0) + H2O → Sn-Glycero-3-phosphoethanolamine + H+ + Tetradecanoate (n-C14:0) in the periplasm. Lysophospholipase L1 (2-acylglycerophosphoethanolamine, n-C14:0) (periplasm), encoded by tesA [b0494].
- H2O + Phosphatidylethanolamine (dihexadecanoyl, n-C16:0) → 1-Acyl-sn-glycero-3-phosphoethanolamine (n-C16:0) + H+ + Hexadecanoate (n-C16:0) in the periplasm. Phospholipase A2 (phosphatidylethanolamine, n-C16:0) (periplasm), encoded by pldA [b3821].
- 1-Acyl-sn-glycero-3-phosphoethanolamine (n-C16:0) + H2O → Sn-Glycero-3-phosphoethanolamine + H+ + Hexadecanoate (n-C16:0) in the periplasm. Lysophospholipase L1 (2-acylglycerophosphoethanolamine, n-C16:0) (periplasm), encoded by tesA [b0494].
- H2O + Phosphatidylglycerophosphate (didodecanoyl, n-C12:0) → Phosphatidylglycerol (didodecanoyl, n-C12:0) + Phosphate in the periplasm. Phosphatidylglycerol phosphate phosphatase (periplasm, n-C14:0) (EC 3.1.3.27), encoded by pgpA [b0418] or pgpB [b1278].
- H2O + Phosphatidylglycerophosphate (dioctadec-11-enoyl, n-C18:1) → Phosphatidylglycerol (dioctadec-11-enoyl, n-C18:1) + Phosphate in the periplasm. Phosphatidylglycerol phosphate phosphatase (periplasm, n-C18:1) (EC 3.1.3.27), encoded by pgpA [b0418] or pgpB [b1278].
- 2-Acyl-sn-glycero-3-phosphoethanolamine (n-C16:0) + H2O → Sn-Glycero-3-phosphoethanolamine + H+ + Hexadecanoate (n-C16:0) in the cytosol. Lysophospholipase L2 (2-acylglycerophosphoethanolamine, n-C16:0) (EC 3.1.1.5), encoded by pldB [b3825].
- 2-Acyl-sn-glycero-3-phosphoethanolamine (n-C16:0) + ATP + Hexadecanoate (n-C16:0) → AMP + Phosphatidylethanolamine (dihexadecanoyl, n-C16:0) + Diphosphate in the cytosol. 2-acyl-glycerophospho-ethanolamine acyltransferase (n-C16:0) (EC 2.3.1.40), encoded by aas [b2836].
- 2-Acyl-sn-glycero-3-phosphoglycerol (n-C16:0) + ATP + Hexadecanoate (n-C16:0) → AMP + Phosphatidylglycerol (dihexadecanoyl, n-C16:0) + Diphosphate in the cytosol. 2-acyl-glycerophospho-glycerol acyltransferase (n-C16:0), encoded by aas [b2836].
- 2-Acyl-sn-glycero-3-phosphoglycerol (n-C14:0) + H2O → Glycerophosphoglycerol + H+ + Tetradecanoate (n-C14:0) in the cytosol. Lysophospholipase L2 (2-acylglycerophosphoglycerol, n-C14:0), encoded by pldB [b3825].
- 2-Acyl-sn-glycero-3-phosphoglycerol (n-C16:0) + H2O → Glycerophosphoglycerol + H+ + Hexadecanoate (n-C16:0) in the cytosol. Lysophospholipase L2 (2-acylglycerophosphoglycerol, n-C16:0), encoded by pldB [b3825].
- 2-Acyl-sn-glycero-3-phosphoglycerol (n-C12:0) + H2O → Dodecanoate (n-C12:0) + Glycerophosphoglycerol + H+ in the cytosol. Lysophospholipase L2 (2-acylglycerophosphoglycerol, n-C12:0), encoded by pldB [b3825].
- 2-Acyl-sn-glycero-3-phosphoethanolamine (n-C12:0) + ATP + Dodecanoate (n-C12:0) → AMP + Phosphatidylethanolamine (didodecanoyl, n-C12:0) + Diphosphate in the cytosol. 2-acyl-glycerophospho-ethanolamine acyltransferase (n-C12:0), encoded by aas [b2836].
- 2-Acyl-sn-glycero-3-phosphoglycerol (n-C12:0) + ATP + Dodecanoate (n-C12:0) → AMP + Phosphatidylglycerol (didodecanoyl, n-C12:0) + Diphosphate in the cytosol. 2-acyl-glycerophospho-glycerol acyltransferase (n-C12:0), encoded by aas [b2836].
- H2O + Phosphatidylglycerophosphate (dihexadec-9-enoyl, n-C16:1) → Phosphatidylglycerol (dihexadec-9-enoyl, n-C16:1) + Phosphate in the periplasm. Phosphatidylglycerol phosphate phosphatase (periplasm, n-C16:1) (EC 3.1.3.27), encoded by pgpA [b0418] or pgpB [b1278].
- H2O + Phosphatidylethanolamine (ditetradec-7-enoyl, n-C14:1) → 2-Acyl-sn-glycero-3-phosphoethanolamine (n-C14:1) + H+ + Tetradecenoate (n-C14:1) in the periplasm. Phospholipase A1 (phosphatidylethanolamine, n-C14:1) (periplasm), encoded by pldA [b3821].
- 2-Acyl-sn-glycero-3-phosphoethanolamine (n-C12:0) + H2O → Dodecanoate (n-C12:0) + Sn-Glycero-3-phosphoethanolamine + H+ in the cytosol. Lysophospholipase L2 (2-acylglycerophosphoethanolamine, n-C12:0), encoded by pldB [b3825].
- H2O + Phosphatidylethanolamine (didodecanoyl, n-C12:0) → 1-Acyl-sn-glycero-3-phosphoethanolamine (n-C12:0) + Dodecanoate (n-C12:0) + H+ in the periplasm. Phospholipase A2 (phosphatidylethanolamine, n-C12:0) (periplasm), encoded by pldA [b3821].
- 1-Acyl-sn-glycero-3-phosphoethanolamine (n-C12:0) + H2O → Dodecanoate (n-C12:0) + Sn-Glycero-3-phosphoethanolamine + H+ in the periplasm. Lysophospholipase L1 (2-acylglycerophosphoethanolamine, n-C12:0) (periplasm), encoded by tesA [b0494].
- 2-dodecanoyl-sn-glycerol 3-phosphate + H2O → Dodecanoate (n-C12:0) + Glycerol 3-phosphate + 2 H+ in the cytosol. Lysophospholipase L2 (2-acylglycerophosphotidate, n-C12:0) (EC 3.1.1.5), encoded by pldB [b3825].
- H2O + Phosphatidylethanolamine (dihexadec-9enoyl, n-C16:1) → 1-Acyl-sn-glycero-3-phosphoethanolamine (n-C16:1) + H+ + Hexadecenoate (n-C16:1) in the periplasm. Phospholipase A2 (phosphatidylethanolamine, n-C16:1) (periplasm), encoded by pldA [b3821].
- 1-Acyl-sn-glycero-3-phosphoethanolamine (n-C16:1) + H2O → Sn-Glycero-3-phosphoethanolamine + H+ + Hexadecenoate (n-C16:1) in the periplasm. Lysophospholipase L1 (2-acylglycerophosphoethanolamine, n-C16:1) (periplasm), encoded by tesA [b0494].
- H2O + Phosphatidylethanolamine (dioctadecanoyl, n-C18:0) → 1-Acyl-sn-glycero-3-phosphoethanolamine (n-C18:0) + H+ + Octadecanoate (n-C18:0) in the periplasm. Phospholipase A2 (phosphatidylethanolamine, n-C18:0) (periplasm), encoded by pldA [b3821].
- 1-Acyl-sn-glycero-3-phosphoethanolamine (n-C18:0) + H2O → Sn-Glycero-3-phosphoethanolamine + H+ + Octadecanoate (n-C18:0) in the periplasm. Lysophospholipase L1 (2-acylglycerophosphoethanolamine, n-C18:0) (periplasm), encoded by tesA [b0494].
- 2-tetradecanoyl-sn-glycerol 3-phosphate + H2O → Glycerol 3-phosphate + 2 H+ + Tetradecanoate (n-C14:0) in the cytosol. Lysophospholipase L2 (2-acylglycerophosphotidate, n-C14:0) (EC 3.1.1.5), encoded by pldB [b3825].
- 2-hexadecanoyl-sn-glycerol 3-phosphate + H2O → Glycerol 3-phosphate + 2 H+ + Hexadecanoate (n-C16:0) in the cytosol. Lysophospholipase L2 (2-acylglycerophosphotidate, n-C16:0) (EC 3.1.1.5), encoded by pldB [b3825].
- 2-hexadec-9-enoyl-sn-glycerol 3-phosphate + H2O → Glycerol 3-phosphate + 2 H+ + Hexadecenoate (n-C16:1) in the cytosol. Lysophospholipase L2 (2-acylglycerophosphotidate, n-C16:1), encoded by pldB [b3825].
- 2-octadecanoyl-sn-glycerol 3-phosphate + H2O → Glycerol 3-phosphate + 2 H+ + Octadecanoate (n-C18:0) in the cytosol. Lysophospholipase L2 (2-acylglycerophosphotidate, n-C18:0) (EC 3.1.1.5), encoded by pldB [b3825].
- 2-octadec-11-enoyl-sn-glycerol 3-phosphate + H2O → Glycerol 3-phosphate + 2 H+ + Octadecenoate (n-C18:1) in the cytosol. Lysophospholipase L2 (2-acylglycerophosphotidate, n-C18:1), encoded by pldB [b3825].
- H+ + Myristoyl-ACP (n-C14:0ACP) + Phosphate → Acyl carrier protein + Tetradecanoyl-phosphate (n-C14:0) in the cytosol. Acyl-(acyl carrier protein):phosphate acyltransferase (C14:0), encoded by acpP [b1094] and plsX [b1090].
- H2O + Tetradecanoyl-phosphate (n-C14:0) → 2 H+ + Phosphate + Tetradecanoate (n-C14:0) in the cytosol. Acylphosphatase (C14:0), encoded by yccX [b0968].
- H+ + Phosphate + Cis-tetradec-7-enoyl-[acyl-carrier protein] (n-C14:1) → Acyl carrier protein + Tetradecanoyl-phosphate (n-C14:1) in the cytosol. Acyl-(acyl carrier protein):phosphate acyltransferase (C14:1), encoded by acpP [b1094] and plsX [b1090].
- H2O + Tetradecanoyl-phosphate (n-C14:1) → 2 H+ + Phosphate + Tetradecenoate (n-C14:1) in the cytosol. Acylphosphatase (C14:1), encoded by yccX [b0968].
- H+ + Cis-hexadec-9-enoyl-[acyl-carrier protein] (n-C16:1) + Phosphate → Acyl carrier protein + Hexadecanoyl-phosphate (n-C16:1) in the cytosol. Acyl-(acyl carrier protein):phosphate acyltransferase (C16:1), encoded by acpP [b1094] and plsX [b1090].
- H2O + Hexadecanoyl-phosphate (n-C16:1) → 2 H+ + Hexadecenoate (n-C16:1) + Phosphate in the cytosol. Acylphosphatase (C16:1), encoded by yccX [b0968].
- H+ + Octadecanoyl-ACP (n-C18:0ACP) + Phosphate → Acyl carrier protein + Octadecanoyl-phosphate (n-C18:0) in the cytosol. Acyl-(acyl carrier protein):phosphate acyltransferase (C18:0), encoded by acpP [b1094] and plsX [b1090].
- H2O + Octadecanoyl-phosphate (n-C18:0) → 2 H+ + Octadecanoate (n-C18:0) + Phosphate in the cytosol. Acylphosphatase (C18:0), encoded by yccX [b0968].
- Dodecanoyl-ACP (n-C12:0ACP) + H+ + Phosphate → Acyl carrier protein + Dodecanoly-phosphate (n-C12:0) in the cytosol. Acyl-(acyl carrier protein):phosphate acyltransferase (C12:0), encoded by acpP [b1094] and plsX [b1090].
- Dodecanoly-phosphate (n-C12:0) + H2O → Dodecanoate (n-C12:0) + 2 H+ + Phosphate in the cytosol. Acylphosphatase (C12:0), encoded by yccX [b0968].
- H+ + Palmitoyl-ACP (n-C16:0ACP) + Phosphate → Acyl carrier protein + Hexadecanoyl-phosphate (n-C16:0) in the cytosol. Acyl-(acyl carrier protein):phosphate acyltransferase (C16:0), encoded by acpP [b1094] and plsX [b1090].
- H2O + Hexadecanoyl-phosphate (n-C16:0) → 2 H+ + Hexadecanoate (n-C16:0) + Phosphate in the cytosol. Acylphosphatase (C16:0), encoded by yccX [b0968].
- H+ + Cis-octadec-11-enoyl-[acyl-carrier protein] (n-C18:1) + Phosphate → Acyl carrier protein + Octadecanoyl-phosphate (n-C18:1) in the cytosol. Acyl-(acyl carrier protein):phosphate acyltransferase (C18:1), encoded by acpP [b1094] and plsX [b1090].
- H2O + Octadecanoyl-phosphate (n-C18:1) → 2 H+ + Octadecenoate (n-C18:1) + Phosphate in the cytosol. Acylphosphatase (C18:1), encoded by yccX [b0968].